Schematic diagram illustrating how the GAS5-Notch-NFKB/NLRP3 axis mediates M1 macrophage polarization, reprograms macrophage phenotypes, and aggravates CaOx induced kidney injury in CaOx nephrolithiasis
GAS5 mediates notch signaling to exacerbate calcium oxalate-induced renal injury through the NF-κB/NLRP3 axis by promoting macrophage polarization. Longchao Zhang, et al. Cell Mol Life Sci. 2026 Dec;83(1). PMC13253913, F9

Schematic diagram illustrating how the GAS5-Notch-NF-κB/NLRP3 axis mediates M1 macrophage polarization, reprograms macrophage phenotypes, and aggravates CaOx induced kidney injury in CaOx nephrolithiasis. Upon COM exposure, Notch1 activates the NF-κB/NLRP3 inflammatory signaling pathway via TLR4, thereby amplifying the inflammatory response, promoting M1 macrophage polarization, and exacerbating renal injury. This occurs through a synergistic process involving macrophage polarization imbalance, hyperactivation of inflammatory signaling, and pyroptosis during CaOx crystal formation. Meanwhile, GAS5 regulates Notch1 expression by targeting distinct miRNAs in a species dependent manner (miR-449c-5p in human macrophages and miR-325-3p in murine macrophages), functioning as a ceRNA network, plays a critical role in macrophage polarization and serves as a key molecular mechanism bridging these inflammatory processes. The persistent pro-inflammatory immune microenvironment further intensifies damage to renal tubular epithelial cells, thereby promoting CaOx nephrolithiasis formation

Automatic matches of the figure's words to Homo sapiens gene names (unchecked): TLR4, HMGB1, NLRP3
Automatic matches of the figure's words to Mus musculus gene names (unchecked): Tlr4, Hmgb1, Nlrp3
